Organism: Rattus norvegicus
Source: PhosphoSitePlus kinase-substrate dataset
Notation: residue and position, then seven residues on each side, with modifiable residues in lower case

Substrates (14):
- Add2 (adducin 2): Y489 PNQFVPLyTDPQEVL (in vivo)
- Cdk5 (cyclin-dependent kinase 5): Y15 EKIGEGTyGTVFKAK in Pkinase (in vivo)
- Cnn1 (calponin 1): Y261 SQRGMTVyGLPRQVY in Calponin (in vitro, human kinase); Y182 sQQGMTAyGTRRHLY in Calponin (in vitro, human kinase)
- Cnn3 (calponin 3): Y261 SQKGMSVyGLGRQVY in Calponin (in vitro, human kinase)
- Crmp1 (collapsin response mediator protein 1): Y504 GMyDGPVyEVPAtPk (in vivo)
- Dcc (DCC netrin 1 receptor): Y1261 PTLESAQyPGILPsP in Neogenin_C (in vitro, human kinase); Y1418 TEDPASVyEQDDLSE in Neogenin_C (in vitro, human kinase)
- Dpysl2 (dihydropyrimidinase-like 2): Y32 VNDDQSFyADIYMED (in vivo and in vitro, human kinase)
- Dpysl3 (dihydropyrimidinase-like 3): Y32 VNDDQSFyADIYMED (in vitro, human kinase)
- Igf2bp1 (insulin-like growth factor 2 mRNA binding protein 1): Y396 SVTGAAPyGSFMQAP (in vivo)
- Irs1 (insulin receptor substrate 1): Y895 EPKsPGEyVNIEFGS (in vitro, mouse kinase); Y1172 GLEKSLNyIDLDLVK (in vitro, mouse kinase)
- Kirrel1 (kirre like nephrin family adhesion molecule 1): Y637 MKDPTNGyyNVRAHE (in vivo and in vitro, human kinase); Y638 KDPTNGyyNVRAHED (in vivo and in vitro, human kinase)
- Nphs1 (NPHS1 adhesion molecule, nephrin): Y1153 AEVDPNyySMRDFSP (in vivo); Y1212 DEVRMDPyDLRWPEV (in vitro, human kinase); Y1171 PTLEEVLyHQGAEGE (in vitro, human kinase); Y1228 CEDPRGIyDQVAADM (in vitro, human kinase); Y1152 TAEVDPNyySMRDFS (in vitro, human kinase); Y1153 AEVDPNyySMRDFSP (in vitro, human kinase); Y1204 PGAWGPLyDEVRMDP (in vitro, human kinase); Y1194 HDEVERAyGPPGAWG (in vitro, human kinase); Y1127 EDRIRNEyEESQWTG (in vitro, human kinase)
- Ptk2 (protein tyrosine kinase 2): Y928 DRSNDKVyENVTGLV in Focal_AT (in vivo, human kinase)
- Trio (trio Rho guanine nucleotide exchange factor): Y2685 LLNPNYIyDVPPEFV (in vitro, human kinase)

Kinase: Fyn (FYN proto-oncogene, Src family tyrosine kinase)
